PSG1 (pregnancy specific beta-1-glycoprotein 1)
Signalling relations curated in SPIKE. Organism: Homo sapiens.

- Interacts with: UTP14A (IP) [PMID 16169070]